Kinetic measurements of one enzymatic reaction
Drosophila lebanonensis: alcohol dehydrogenase (EC 1.1.1.1).
  - forward direction; recombinant; pH 9.5, 23.5 °C; concentration(3-Methyl-2-cyclohexanol) 5e-05 to 0.1 M, kcat/Km(3-Methyl-2-cyclohexanol) 2.93e+04 M^-1 s^-1, Km(3-Methyl-2-cyclohexanol) 0.00028 M, kcat 8.2 s^-1, concentration(NAD+) 0.0005 M

Reaction: NAD+ + 3-Methyl-2-cyclohexanol <-> NADH + H+ + 3-Methyl-2-cyclohexanone (SABIO-RK)